Alternative pathway of fetal androgen synthesis
Homo sapiens pathway, WikiPathways WP4524
Classified as: altered steroid biosynthetic pathway; steroid hormone metabolic pathway; altered isoprenoid biosynthetic pathway; steroid metabolic pathway; steroid hormone biosynthetic pathway; cholesterol metabolic pathway; testosterone biosynthetic pathway; steroid inherited metabolic disorder; disease pathway

The development of sexual organs in humans is still not completely understood at the molecular level, controlled through the chromosomal difference between men and women. Steroids related to sexual development can have a temporary or permanent effects. Androgens are the leading compounds differentiating between (among other sexual organs) the internal and external genitalia of men.
Next to the classical pathway of androgen synthesis (see WP4523), alternative pathways are known, which make use of either selective expression patterns of isoenzymes or alternate enzymes. As an alternative, a so called 'backdoor pathway', which can create dihydrotestosterone (DHT), skipping testosterone. Several enzymes between the classical and backdoor pathway are shared, however the later one utilizes one unique enzyme, 3-alpha hydroxysteroid dehydrogenase 3 (gene: AKR1C2). Even though the relevance of this backdoor pathway for humans is not completely clear yet, mutations in the human AKR1C2 gene can lead to disordered sexual differentiation. This finding would indicate that both the classical and the alternative pathway are needed for normal development of male genitalia in humans.
For more information on androgens, see Hiort 2013 ), and for more information on the disease linked to this pathway, please visit Chapter 37 of the book of Blau (ISBN 3642403360 (978-3642403361)).

Interactions:
- P450c17 (CYP17A1) {Ox} modifies P450c17 (CYP17A1) {R} (catalysed by POR; Rhea 24041; PMID 19661994)
- Cholesterol => Pregnenolone (catalysed by P450scc (CYP11A1):STAR complex; Rhea 35740; PMID 1238395, 21159775, 21636783, 7217084)
- Pregnenolone => 17-Hydroxypregnenolone (catalysed by P450c17 (CYP17A1) {R}; Rhea 50237; PMID 26668369, 9452426, 19661994, 11329262)
- Pregnenolone => Progesterone (catalysed by 3 HSD (HSD3B2); Rhea 24077)
- 17-Hydroxypregnenolone => DHEA (catalysed by Cytb5 (CYB5A):P450c17 (CYP17A1) {R} complex; Rhea 50245; PMID 26668369, 26587646, 26976652, 27339894)
- 17-Hydroxypregnenolone => 17-hydroxyprogesterone (catalysed by 3-beta-HSD (HSD3B2); Rhea 24077; Specific Rhea for this reaction is not available at the moment; added Rhea for compounds classes reaction)
- DHEA => Androstenedione (catalysed by 3-beta-HSD (HSD3B2))
- Androstenedione => Testosterone (catalysed by 17-beta-HSD3 (HSD17B3); linked disease: 17-beta-hydroxysteroid dehydrogenase deficiency; Rhea 14983; PMID 10998348, 25577493, 16216911)
- Androstenedione => Androstanedione (Rhea 50817; PMID 26855069)
- Testosterone => Dihydrotestosterone (DHT) (catalysed by 5-alpha-reductase 2 (SRD5A2); linked disease: 5-alpha-reductase type II deficiency; Rhea 50822; PMID 2339109, 26855069, 10898110)
- Androstanedione + NAD+ => Dihydrotestosterone (DHT) + NADH (Rhea 41993; PMID 11294878, 12917011)
- Androstanedione + NADP+ => Dihydrotestosterone (DHT) + NADPH (Rhea 42121; PMID 10998348, 16216911, 25577493)
- 17-hydroxyprogesterone => Androstenedione (catalysed by P450c17 (CYP17A1) {R}; Rhea 14754; PMID 26668369, 17386955, 18707589)
- 17-hydroxyprogesterone => Androstenedione (catalysed by P450c17 (CYP17A1) {R}; dashed line)
- 17-hydroxyprogesterone => 17-hydroxydihydroprogesterone (catalysed by 5-alpha-reductase 1 (SRD5A2); **No Rhea available)
- 17-hydroxydihydroprogesterone => 17-hydroxyallopregnanolone + 46,XY sex reversal 8 (catalysed by AKR1C2/4; **No Rhea available)
- 17-hydroxyallopregnanolone => Androsterone (catalysed by (POR, P450c17 (CYP17A1)); **No Rhea available)
- Androsterone + NADP+ => Androstanedione + NADPH (catalysed by AKR1C2; linked disease: 3-alpha-hydroxysteroid dehydrogenase deficiency; Rhea 20378; PMID 10998348)
- Androsterone + NAD+ => Androstanedione + NADH (catalysed by AKR1C2; linked disease: 3-alpha-hydroxysteroid dehydrogenase deficiency; Rhea 20382; PMID 10998348, 11294878, 11360992)
- Androsterone => Androstanediol (catalysed by 17-beta-HSD (HSD17B3); linked disease: 17-beta-hydroxysteroid dehydrogenase deficiency; **No Rhea available)
- Androstanediol => Dihydrotestosterone (DHT) (catalysed by RODH (HSD17B6):AKR1C4 complex)
- Progesterone => 17-hydroxyprogesterone (catalysed by P450c17 (CYP17A1) {R}; Rhea 46309; PMID 26668369, 14640697, 21586563, 9452426)
- Progesterone => Androst-4-ene- 3,17-dione (catalysed by P450c17 (CYP17A1) {R}; Rhea 14754)
- P450c17 (CYP17A1) -> 17,20-lyase deficiency (dashed line)
- (POR, P450c17 (CYP17A1)) -> P450 oxidoreductase deficiency (dashed line)
- AKR1C4 -> 3-alpha-hydroxysteroid dehydrogenase deficiency (dashed line)

Genes and proteins (11): CYP11A1, CYB5A, HSD3B2, STAR, AKR1C2, SRD5A2, CYP17A1, HSD17B6, HSD17B3, POR, AKR1C4

Metabolites: Dihydrotestosterone (DHT), Pregnenolone, Androsterone, 17-hydroxyallopregnanolone, DHEA, 17-Hydroxypregnenolone, 17-hydroxyprogesterone, NADP+, 17-hydroxydihydroprogesterone, NADPH, Androstanedione, Androstenedione, Androst-4-ene- 3,17-dione, Progesterone, Cholesterol, NAD+, Testosterone, Androstanediol, NADH

Notes on components:
- 3 HSD (HSD3B2): Aka HSD3B2; 3 beta-hydroxysteroid dehydrogenase type II
- AKR1C2: Responsible protein found through Rhea (not part of Blau book)
- POR: Function:"This enzyme is required for electron transfer from NADP to cytochrome P450 in microsomes" [https://www.uniprot.org/uniprot/P16435]
- P450c17 (CYP17A1) {R}: Function:"Conversion of pregnenolone and progesterone to their 17-alpha-hydroxylated products and subsequently to dehydroepiandrosterone (DHEA) and androstenedione. Catalyzes both the 17-alpha-hydroxylation and the 17,20-lyase reaction. Involved in sexual development during fetal life and at puberty" [https://www.uniprot.org/uniprot/P05093]
Literature for components:
- Dihydrotestosterone (DHT): PMID 164477
- P450scc (CYP11A1): PMID 7217084, 21159775
- Cytb5 (CYB5A): PMID 26587646, 9452426
- 5-alpha-reductase 1 (SRD5A2): PMID 23800242
- 17-hydroxyprogesterone: PMID 26668369
- Androstenedione: PMID 26668369
- Testosterone: PMID 164477
- 17-beta-HSD3 (HSD17B3): PMID 16216911, 25577493
- P450c17 (CYP17A1) {R}: PMID 26668369, 26587646, 9452426
- P450c17 (CYP17A1) {R}: PMID 18707589
- P450c17 (CYP17A1) {R}: PMID 17386955, 18707589
References:
- Bhatt MR et al. (2017) Role of cytochrome b5 in the modulation of the enzymatic activities of cytochrome P450 17α-hydroxylase/17,20-lyase (P450 17A1). J Steroid Biochem Mol Biol. PMID 26976652
- Goldstein JL et al. (1975) Genetic and hormonal control of male sexual differentiation. J Cell Physiol. PMID 164477
- Makridakis NM et al. (2000) Biochemical and pharmacogenetic dissection of human steroid 5 alpha-reductase type II. Pharmacogenetics. PMID 10898110
- Kolar NW et al. (2007) Functional expression and characterisation of human cytochrome P45017alpha in Pichia pastoris. J Biotechnol. PMID 17386955
- Yoshimoto FK et al. (2016) Mechanism of 17α,20-Lyase and New Hydroxylation Reactions of Human Cytochrome P450 17A1: 18O LABELING AND OXYGEN SURROGATE EVIDENCE FOR A ROLE OF A PERFERRYL OXYGEN. J Biol Chem. PMID 27339894
- Mindnich R et al. (2005) Androgen metabolism via 17beta-hydroxysteroid dehydrogenase type 3 in mammalian and non-mammalian vertebrates: comparison of the human and the zebrafish enzyme. J Mol Endocrinol. PMID 16216911
- Hanukoglu I et al. (1981) Adrenal mitochondrial cytochrome P-450scc. Cholesterol and adrenodoxin interactions at equilibrium and during turnover. J Biol Chem. PMID 7217084
- Mast N et al. (2011) Structural basis for three-step sequential catalysis by the cholesterol side chain cleavage enzyme CYP11A1. J Biol Chem. PMID 21159775
- Sandee D et al. (2011) High-yield expression of a catalytically active membrane-bound protein: human P450 oxidoreductase. Endocrinology. PMID 21586563
- Pechurskaya TA et al. (2008) Engineering, expression, and purification of "soluble" human cytochrome P45017alpha and its functional characterization. Biochemistry (Mosc). PMID 18707589
- Engeli RT et al. . PMID 26545797
- Chetyrkin SV et al. (2001) Characterization of a novel type of human microsomal 3alpha -hydroxysteroid dehydrogenase: unique tissue distribution and catalytic properties. J Biol Chem. PMID 11294878
- Munro AW et al. (2001) Determination of the redox properties of human NADPH-cytochrome P450 reductase. Biochemistry. PMID 11329262
- Mak PJ et al. (2015) Unveiling the crucial intermediates in androgen production. Proc Natl Acad Sci U S A. PMID 26668369
- Moore RJ et al. (1975) Diminished 5alpha-reductase activity in extracts of fibroblasts cultured from patients with familial incomplete male pseudohermaphroditism, type 2. J Biol Chem. PMID 240819
- Simonov AN et al. (2015) Mechanistic Scrutiny Identifies a Kinetic Role for Cytochrome b5 Regulation of Human Cytochrome P450c17 (CYP17A1, P450 17A1). PLoS One. PMID 26587646
- Andersson S et al. (1990) Structural and biochemical properties of cloned and expressed human and rat steroid 5 alpha-reductases. Proc Natl Acad Sci U S A. PMID 2339109
- Flück CE et al. (2011) Why boys will be boys: two pathways of fetal testicular androgen biosynthesis are needed for male sexual differentiation. Am J Hum Genet. PMID 21802064
- Fouad Mansour M et al. (2016) Characterization of 5α-reductase activity and isoenzymes in human abdominal adipose tissues. J Steroid Biochem Mol Biol. PMID 26855069
- Auchus RJ et al. (1998) Cytochrome b5 augments the 17,20-lyase activity of human P450c17 without direct electron transfer. J Biol Chem. PMID 9452426
- Mast N et al. (2003) Broad substrate specificity of human cytochrome P450 46A1 which initiates cholesterol degradation in the brain. Biochemistry. PMID 14640697
- Hiort O (2013) The differential role of androgens in early human sex development. BMC Med. PMID 23800242
- Burstein S et al. (1975) Mass spectrometric study of the enzymatic conversion of cholesterol to (22R)-22-hydroxycholesterol, (20R,22R)-20,22-dihydroxycholesterol, and pregnenolone, and of (22R)-22-hydroxycholesterol to the lgycol and pregnenolone in bovine adrenocortical preparations. Mode of oxygen incorporation. J Biol Chem. PMID 1238395
- Blau, Nenad et al. (2014) Physician's Guide to the Diagnosis, Treatment, and Follow-Up of Inherited Metabolic Diseases ISBN 978-3-642-40337-8. ISBN 9783642403361
- Chetyrkin SV et al. (2001) Further characterization of human microsomal 3alpha-hydroxysteroid dehydrogenase. Arch Biochem Biophys. PMID 11360992
- Guengerich FP et al. (2009) Measurement of cytochrome P450 and NADPH-cytochrome P450 reductase. Nat Protoc. PMID 19661994
- Wilson JD (1975) Dihydrotestosterone formation in cultured human fibroblasts. Comparison of cells from normal subjects and patients with familial incomplete male pseudohermaphroditism, Type 2. J Biol Chem. PMID 1123350
- Geissler WM et al. (1994) Male pseudohermaphroditism caused by mutations of testicular 17 beta-hydroxysteroid dehydrogenase 3. Nat Genet. PMID 8075637
- Strushkevich N et al. (2011) Structural basis for pregnenolone biosynthesis by the mitochondrial monooxygenase system. Proc Natl Acad Sci U S A. PMID 21636783
- Penning TM et al. (2000) Human 3alpha-hydroxysteroid dehydrogenase isoforms (AKR1C1-AKR1C4) of the aldo-keto reductase superfamily: functional plasticity and tissue distribution reveals roles in the inactivation and formation of male and female sex hormones. Biochem J. PMID 10998348
- Shafqat N et al. (2003) Expanded substrate screenings of human and Drosophila type 10 17beta-hydroxysteroid dehydrogenases (HSDs) reveal multiple specificities in bile acid and steroid hormone metabolism: characterization of multifunctional 3alpha/7alpha/7beta/17beta/20beta/21-HSD. Biochem J. PMID 12917011
- Weber S et al. (2015) Aldo-keto Reductase 1B15 (AKR1B15): a mitochondrial human aldo-keto reductase with activity toward steroids and 3-keto-acyl-CoA conjugates. J Biol Chem. PMID 25577493